EC 1.14.15.21: zeaxanthin epoxidase (BRENDA) (part 1 of 2)
Synonyms: ABA2 protein, At5g67030, CHL, chloroplastic lipocalin, LHCII, lipocalin-like protein, More, temperature stress-induced lipocalin, temperature-induced lipocalin, TIL, TpZEP1, TpZEP2, TpZEP3, violaxanthin cycle enzyme, ZE, Zea-epoxidase, zeaxanthin epoxidase, zeaxanthin-epoxidase, ZEP, ZEP1, ZEP2, ZEP3
BRENDA pathways: carotenoid biosynthesis
KEGG pathways: Biosynthesis of secondary metabolites; Carotenoid biosynthesis
MetaCyc pathways: capsanthin and capsorubin biosynthesis; violaxanthin, antheraxanthin and zeaxanthin interconversion

Gruszecki, W.I.; Krupa, Z. LHCII, the major light-harvesting pigment-protein complex is a zeaxanthin epoxidase (1993), Biochim. Biophys. Acta, 1144, 97-101.
Organisms: Secale cereale
Protein: L. cv. Pastar
Localisation: thylakoid membrane (model of a spatial organization of the xanthophyll cyxle in the thylakoid membrane)
Names used: LHCII

Hieber, A.D.; Bugos, R.C.; Yamamoto, H.Y. Plant lipocalins: violaxanthin de-epoxidase and zeaxanthin epoxidase (2000), Biochim. Biophys. Acta, 1482, 84-91.
Organisms: Arabidopsis sp., Prunus americana, Capsicum annuum, Solanum lycopersicum, Solanum lycopersicum Mill.
Protein: L. cv. Yolo Wonder [Capsicum annuum]; Mill. [Solanum lycopersicum, Solanum lycopersicum Mill.]
Substrates and products: antheraxanthin + 2 reduced ferredoxin [iron-sulfur] cluster + 2 H+ + O2 -> violaxanthin + 2 oxidized ferredoxin [iron-sulfur] cluster + H2O [Arabidopsis sp., Solanum lycopersicum, Capsicum annuum, Prunus americana, Solanum lycopersicum Mill.]; zeaxanthin + 2 reduced ferredoxin [iron-sulfur] cluster + 2 H+ + O2 -> antheraxanthin + 2 oxidized ferredoxin [iron-sulfur] cluster + H2O [Arabidopsis sp., Solanum lycopersicum, Capsicum annuum, Prunus americana, Solanum lycopersicum Mill.]
Cofactors: NAD(P)H [Arabidopsis sp., Solanum lycopersicum, Capsicum annuum, Prunus americana]

Marin, E.; Nussaume, L.; Quesada, A.; Gonneau, M.; Sotta, B.; Hugueney, P.; Frey, A.; Marion-Poll, A. Molecular identification of zeaxanthin epoxidase of Nicotiana plumbaginifolia, a gene involved in abscisic acid biosynthesis and corresponding to the ABA locus of Arabidopsis thaliana (1996), EMBO J., 15, 2331-2342.
Organisms: Nicotiana plumbaginifolia
Protein: ABA2 (Q40412) (cv. viviani, mutant impaired in the first step of the abscisic acid biosynthetic pathway)
Natural substrates and products: antheraxanthin + 2 reduced ferredoxin [iron-sulfur] cluster + 2 H+ + O2 -> violaxanthin + 2 oxidized ferredoxin [iron-sulfur] cluster + H2O (early step in abscisic acid biosynthetic pathway); zeaxanthin + 2 reduced ferredoxin [iron-sulfur] cluster + 2 H+ + O2 -> antheraxanthin + 2 oxidized ferredoxin [iron-sulfur] cluster + H2O (early step in abscisic acid biosynthetic pathway)
Cofactors: FAD (enzyme has a FAD-binding domain); NAD(P)H
Cloning: expression in Escherichia coli
Names used: ABA2 protein

Bόch, K.; Stransky, H.; Hager, A. FAD is a further essential cofactor of the NAD(P)H and O2-dependent zeaxanthin-epoxidase (1995), FEBS Lett., 376, 45-48.
Organisms: Spinacia oleracea
Protein: L. cv. Butterfly
Substrates and products: antheraxanthin + 2 reduced ferredoxin [iron-sulfur] cluster + 2 H+ + O2 -> violaxanthin + 2 oxidized ferredoxin [iron-sulfur] cluster + H2O; zeaxanthin + 2 reduced ferredoxin [iron-sulfur] cluster + 2 H+ + O2 -> antheraxanthin + 2 oxidized ferredoxin [iron-sulfur] cluster + H2O
Cofactors: FAD (essential cofactor); NAD(P)H
Inhibitors (-): diphenylene iodonium chloride (IC50: 0.0023 mM)
IC50: 0.0023 mM for diphenylene iodonium chloride (IC50: 0.0023 mM)
Localisation: thylakoid (stromal side)
Source tissue: leaf
Names used: zeaxanthin-epoxidase

Bugos, R.C.; Hieber, A.D.; Yamamoto, H.Y. Xanthophyll cycle enzymes are members of the lipocalin family, the first identified from plants (1998), J. Biol. Chem., 273, 15321-15324.
Organisms: Arabidopsis thaliana
Natural substrates and products: antheraxanthin + 2 reduced ferredoxin [iron-sulfur] cluster + 2 H+ + O2 -> violaxanthin + 2 oxidized ferredoxin [iron-sulfur] cluster + H2O (the enzyme catalyzes the removal of epoxide groups in carotenoides of xanthophyll cycle in plants); zeaxanthin + 2 reduced ferredoxin [iron-sulfur] cluster + 2 H+ + O2 -> antheraxanthin + 2 oxidized ferredoxin [iron-sulfur] cluster + H2O (the enzyme catalyzes the removal of epoxide groups in carotenoides of xanthophyll cycle in plants)
Cofactors: NAD(P)H
Subunits: sequence analysis establishes the enzyme as a member of the lipocalin family of proteins, a diverse group of proteins that bind small hydrophobic molecules and share a conserved tertiary structure of eight beta-strands forming a barrel configuration

Burbidge, A.; Greieve, T.; Terry, C.; Corlett, J.; Thompson, A.; Taylor, I. Structure and expression of a cDNA encoding zeaxanthin epoxidase, isolated from a wilt-related tomato (Lycopersicon esculentum Mill.) library (1997), J. Exp. Bot., 48, 1749-1750.
Organisms: Solanum lycopersicum, Solanum lycopersicum Mill.
Protein: P93236 (P93236: Mill.) [Solanum lycopersicum]; P93236 (Mill.) [Solanum lycopersicum Mill.]
Natural substrates and products: antheraxanthin + 2 reduced ferredoxin [iron-sulfur] cluster + 2 H+ + O2 -> violaxanthin + 2 oxidized ferredoxin [iron-sulfur] cluster + H2O (early step in abscisic acid biosynthetic pathway) [Solanum lycopersicum, Solanum lycopersicum Mill.]; zeaxanthin + 2 reduced ferredoxin [iron-sulfur] cluster + 2 H+ + O2 -> antheraxanthin + 2 oxidized ferredoxin [iron-sulfur] cluster + H2O (early step in abscisic acid biosynthetic pathway) [Solanum lycopersicum, Solanum lycopersicum Mill.]
Substrates and products: antheraxanthin + 2 reduced ferredoxin [iron-sulfur] cluster + 2 H+ + O2 -> violaxanthin + 2 oxidized ferredoxin [iron-sulfur] cluster + H2O [Solanum lycopersicum, Solanum lycopersicum Mill.]; zeaxanthin + 2 reduced ferredoxin [iron-sulfur] cluster + 2 H+ + O2 -> antheraxanthin + 2 oxidized ferredoxin [iron-sulfur] cluster + H2O [Solanum lycopersicum, Solanum lycopersicum Mill.]; zeaxanthin + 4 reduced ferredoxin [iron-sulfur] cluster + 4 H+ + 2 O2 -> violaxanthin + 4 oxidized ferredoxin [iron-sulfur] cluster + 2 H2O (overall reaction) [Solanum lycopersicum]
Cofactors: NAD(P)H [Solanum lycopersicum]
Cloning: structure and expression of cDNA [Solanum lycopersicum]
Names used: Zea-epoxidase [Solanum lycopersicum]

Thompson, A.J.; Jackson, A.C.; Parker, R.A.; Morpeth, D.R.; Burbidge, A.; Taylor, I.B. Abscisic acid biosynthesis in tomato: regulation of zeaxanthin epoxidase and 9-cis-epoxycarotenoid dioxygenase mRNAs by light/dark cycles, water stress and abscisic acid (2000), Plant Mol. Biol., 42, 833-845.
Organisms: Solanum lycopersicum
Protein: Ailsa Craig (wild-type)
Natural substrates and products: drought stress causes an increase of zeaxanthin epoxidase mRNA in root but not in leafs. Strong diurnal expression pattern for zeaxanthin epoxidase in leafs, oscillation with a phase very similar to light-harvesting complex II mRNA, oscillation continues in a 48 h dark period
Source tissue: leaf (drought stress does not cause an increase of zeaxanthin epoxidase mRNA. Strong diurnal expression pattern for zeaxanthin epoxidase, oscillation with a phase very similar to light-harvesting complex II mRNA, oscillation continues in a 48 h dark period); root (drought stress causes an increase of zeaxanthin epoxidase mRNA)
Names used: ZEP

Frommolt, R.; Goss, R.; Wilhelm, C. The de-epoxidase and epoxidase reactions of Mantoniella squamata (Prasinophyceae) exhibit different substrate-specific reaction kinetics compared to spinach (2001), Planta, 213, 446-456.
Organisms: Mantoniella squamata
Natural substrates and products: antheraxanthin + 2 reduced ferredoxin [iron-sulfur] cluster + 2 H+ + O2 -> violaxanthin + 2 oxidized ferredoxin [iron-sulfur] cluster + H2O (the violaxanthin/antheraxanthin cycle in Mantionella is caused by the interaction of the slow second de-epoxidation step and the relatively fast epoxidation of antheraxanthin to violaxanthin); zeaxanthin + 2 reduced ferredoxin [iron-sulfur] cluster + 2 H+ + O2 -> antheraxanthin + 2 oxidized ferredoxin [iron-sulfur] cluster + H2O

Matsubara, S.; Morosinotto, T.; Bassi, R.; Christian, A.L.; Fischer-Schliebs, E.; Luttge, U.; Orthen, B.; Franco, A.C.; Scarano, F.R.; Forster, B.; Pogson, B.J.; Osmond, C.B. Occurrence of the lutein-epoxide cycle in mistletoes of the Loranthaceae and Viscaceae (2003), Planta, 217, 868-879.
Organisms: Amyema cambagei, Amyema miquelii, Amyema pendulum, Arceuthobium divaricatum, Arceuthobium oxycedri, Cassytha filiformis, Exocarpos cupressiformis, Melampyrum pratense, Muellerina eucalyptoides, Nuytsia floribunda, Phoradendron californicum, Phoradendron dipterum, Phoradendron emarginatum, Phoradendron hexastichon, Phoradendron juniperinum, Phoradendron perrottetii, Phoradendron piauhyanum, Phoradendron piperoides, Phoradendron semivenosum, Phoradendron tunaeforme, Phoradendron undulatum, Phthirusa ovata, Psittacanthus dichrous, Psittacanthus robustus, Struthanthus flexicaulis, Struthanthus marginatus, Viscum album, Viscum laxum
Natural substrates and products: antheraxanthin + 2 reduced ferredoxin [iron-sulfur] cluster + 2 H+ + O2 -> violaxanthin + 2 oxidized ferredoxin [iron-sulfur] cluster + H2O (reaction in violaxanthin cycle and in pigment/abscisic acid synthesis) [Viscum album, Amyema miquelii, Amyema cambagei, Amyema pendulum, Muellerina eucalyptoides, Nuytsia floribunda, Phthirusa ovata, Psittacanthus dichrous, Psittacanthus robustus, Struthanthus flexicaulis, Struthanthus marginatus, Viscum laxum, Arceuthobium oxycedri, Arceuthobium divaricatum, Phoradendron californicum, Phoradendron juniperinum, Phoradendron dipterum, Phoradendron emarginatum, Phoradendron piperoides, Phoradendron tunaeforme, Phoradendron hexastichon, Phoradendron perrottetii, Phoradendron piauhyanum, Phoradendron semivenosum, Phoradendron undulatum, Cassytha filiformis, Exocarpos cupressiformis, Melampyrum pratense]; zeaxanthin + 2 reduced ferredoxin [iron-sulfur] cluster + 2 H+ + O2 -> antheraxanthin + 2 oxidized ferredoxin [iron-sulfur] cluster + H2O (reaction in violaxanthin cycle and in pigment/abscisic acid synthesis) [Viscum album, Amyema miquelii, Amyema cambagei, Amyema pendulum, Muellerina eucalyptoides, Nuytsia floribunda, Phthirusa ovata, Psittacanthus dichrous, Psittacanthus robustus, Struthanthus flexicaulis, Struthanthus marginatus, Viscum laxum, Arceuthobium oxycedri, Arceuthobium divaricatum, Phoradendron californicum, Phoradendron juniperinum, Phoradendron dipterum, Phoradendron emarginatum, Phoradendron piperoides, Phoradendron tunaeforme, Phoradendron hexastichon, Phoradendron perrottetii, Phoradendron piauhyanum, Phoradendron semivenosum, Phoradendron undulatum, Cassytha filiformis, Exocarpos cupressiformis, Melampyrum pratense]
Cofactors: NAD(P)H [Viscum album, Amyema miquelii, Amyema cambagei, Amyema pendulum, Muellerina eucalyptoides, Nuytsia floribunda, Phthirusa ovata, Psittacanthus dichrous, Psittacanthus robustus, Struthanthus flexicaulis, Struthanthus marginatus, Viscum laxum, Arceuthobium oxycedri, Arceuthobium divaricatum, Phoradendron californicum, Phoradendron juniperinum, Phoradendron dipterum, Phoradendron emarginatum, Phoradendron piperoides, Phoradendron tunaeforme, Phoradendron hexastichon, Phoradendron perrottetii, Phoradendron piauhyanum, Phoradendron semivenosum, Phoradendron undulatum, Cassytha filiformis, Exocarpos cupressiformis, Melampyrum pratense]
Names used: ZE [Viscum album, Amyema miquelii, Amyema cambagei, Amyema pendulum, Muellerina eucalyptoides, Nuytsia floribunda, Phthirusa ovata, Psittacanthus dichrous, Psittacanthus robustus, Struthanthus flexicaulis, Struthanthus marginatus, Viscum laxum, Arceuthobium oxycedri, Arceuthobium divaricatum, Phoradendron californicum, Phoradendron juniperinum, Phoradendron dipterum, Phoradendron emarginatum, Phoradendron piperoides, Phoradendron tunaeforme, Phoradendron hexastichon, Phoradendron perrottetii, Phoradendron piauhyanum, Phoradendron semivenosum, Phoradendron undulatum, Cassytha filiformis, Exocarpos cupressiformis, Melampyrum pratense]

Barrero, J.M.; Piqueras, P.; Gonzalez-Guzman, M.; Serrano, R.; Rodriguez, P.L.; Ponce, M.R.; Micol, J.L. A mutational analysis of the ABA1 gene of Arabidopsis thaliana highlights the involvement of ABA in vegetative development (2005), J. Exp. Bot., 56, 2071-2083.
Organisms: Arabidopsis thaliana
Protein: ZEP (Q9FGC7) (gene ABA1)
Natural substrates and products: antheraxanthin + 2 reduced ferredoxin [iron-sulfur] cluster + 2 H+ + O2 -> violaxanthin + 2 oxidized ferredoxin [iron-sulfur] cluster + H2O; the enzyme catalyses the epoxidation of zeaxanthin to antheraxanthin and violaxanthin, generating the epoxycarotenoid precursor of the ABA biosynthetic pathway, overview; zeaxanthin + 2 reduced ferredoxin [iron-sulfur] cluster + 2 H+ + O2 -> antheraxanthin + 2 oxidized ferredoxin [iron-sulfur] cluster + H2O
Cofactors: NAD(P)H
Source tissue: leaf
Variants: screening and analysis of gene ABA1 mutations, phenotypes, overview
Cloning: genetic mapping of aba1 mutants, complementation of a mutant strain

Latowski, D.; Kruk, J.; Strzaska, K. Inhibition of zeaxanthin epoxidase activity by cadmium ions in higher plants (2005), J. Inorg. Biochem., 99, 2081-2087.
Organisms: Lemna trisulca, Prunus armeniaca, Solanum lycopersicum
Natural substrates and products: antheraxanthin + 2 reduced ferredoxin [iron-sulfur] cluster + 2 H+ + O2 -> violaxanthin + 2 oxidized ferredoxin [iron-sulfur] cluster + H2O [Solanum lycopersicum, Prunus armeniaca, Lemna trisulca]; zeaxanthin + 2 reduced ferredoxin [iron-sulfur] cluster + 2 H+ + O2 -> antheraxanthin + 2 oxidized ferredoxin [iron-sulfur] cluster + H2O [Solanum lycopersicum, Prunus armeniaca, Lemna trisulca]
Substrates and products: a conserved cysteine residue is involved in the catalytic reaction [Solanum lycopersicum, Lemna trisulca]
Cofactors: NAD(P)H [Solanum lycopersicum, Prunus armeniaca, Lemna trisulca]
Metals and ions: no effect on the enzyme by Zn2+ [Lemna trisulca]; no effect on the enzyme by Zn2+ alone [Solanum lycopersicum]; no effect on the enzyme by Zn2+ and Cd2+ [Prunus armeniaca]
Inhibitors (-): Cd2+ (inhibition by interaction with a cysteine residue of the protein that is important for the enzyme activity) [Lemna trisulca]; Cd2+ (inhibition by interaction with a cysteine residue of the protein that is important for the enzyme activity, inhibition by cadmium ions is reversible by Zn2+ ions) [Solanum lycopersicum]; no inhibition by Cd2+ [Prunus armeniaca]
Source tissue: leaf [Solanum lycopersicum, Prunus armeniaca]
pH optimum: 5.1 (assay at) [Solanum lycopersicum, Prunus armeniaca, Lemna trisulca]
Temperature optimum: 25 °C (assay at) [Solanum lycopersicum, Prunus armeniaca, Lemna trisulca]

Latowski, D.; Banas, A.K.; Strzaska, K.; Gabrys, H. Amino sugars - new inhibitors of zeaxanthin epoxidase, a violaxanthin cycle enzyme (2007), J. Plant Physiol., 164, 231-237.
Organisms: Lemna trisulca
Reaction and mechanism: antheraxanthin + 2 reduced ferredoxin [iron-sulfur] cluster + 2 H+ + O2 = violaxanthin + 2 oxidized ferredoxin [iron-sulfur] cluster + H2O (creation of an unstable carotenoid carbocation in the molecular mechanism of epoxidation); zeaxanthin + 2 reduced ferredoxin [iron-sulfur] cluster + 2 H+ + O2 = antheraxanthin + 2 oxidized ferredoxin [iron-sulfur] cluster + H2O (creation of an unstable carotenoid carbocation in the molecular mechanism of epoxidation)
Natural substrates and products: the enzyme is important in photoprotective mechanisms in higher plants
Inhibitors (-): no effect of sugars and amino sugars on violaxanthin de-epoxidase is observed, but epoxidation of zeaxanthin to violaxanthin is inhibited, incubation with amino sugars under a 6 d photoperiod enhances the inhibitory effect, zeaxanthin epoxidation is completely inhibited under such conditions, overview
Source tissue: leaf
Names used: violaxanthin cycle enzyme

Destefano-Beltran, L.; Knauber, D.; Huckle, L.; Suttle, J.C. Effects of postharvest storage and dormancy status on ABA content, metabolism, and expression of genes involved in ABA biosynthesis and metabolism in potato tuber tissues (2006), Plant Mol. Biol., 61, 687-697.
Organisms: Solanum tuberosum
Protein: Q3HNF5 (cv Russet Burbank)
Natural substrates and products: antheraxanthin + 2 reduced ferredoxin [iron-sulfur] cluster + 2 H+ + O2 -> violaxanthin + 2 oxidized ferredoxin [iron-sulfur] cluster + H2O; the enzyme is involved in the biosynthesis of the plant hormone ascisic acid, overview; zeaxanthin + 2 reduced ferredoxin [iron-sulfur] cluster + 2 H+ + O2 -> antheraxanthin + 2 oxidized ferredoxin [iron-sulfur] cluster + H2O
Cofactors: NAD(P)H
Source tissue: quantitative expression analysis in tuber tissues during dormancy, overview; tuber (meristem, periderm, and cortex, completely dormant, partly dormant, and completely non-dormant)
Subunits: x * 73100, about, amino acid sequence calculation
Molecular weight: 73100 Da (x * 73100, about, amino acid sequence calculation)
pI: 6.4 (amino acid sequence calculation)
Cloning: DNA and amino acid sequence determination and analysis, expression analysis in tuber tissues during dormancy
Names used: ZEP

Charron, J.F.; Ouellet, F.; Pelletier, M.; Danyluk, J.; Chauve, C.; Sarhan, F. Identification, expression, and evolutionary analyses of plant lipocalins (2005), Plant Physiol., 139, 2017-2028.
Organisms: Debaryomyces hansenii, Neopyropia yezoensis, Triticum aestivum
Protein: a cryotolerant marine yeast [Debaryomyces hansenii]; a desiccation-tolerant red algae [Neopyropia yezoensis]; CHL (Q38JB3), TIL-2 (Q38JE5), Q8S9H0 (CHL (Q38JB3): chloroplast lipocalin; TIL-2 (Q38JE5): temperature-induced lipocalin-2, gene TIL-2; gene TIL-2; Q8S9H0: temperature stress-induced lipocalin, gene tatil; gene tatil or TIL-1) [Triticum aestivum]
Natural substrates and products: the enzyme has a protective function of the photosynthetic system against temperature stress, the expression of lipocalins and lipocalin-like proteins is associated with abiotic stress response and is correlated with the plants capacity to develop freezing tolerance, overview [Triticum aestivum]; the enzyme has a protective function of the photosynthetic system against temperature stress, the expression of lipocalins and lipocalin-like proteins is associated with abiotic stress response and is correlated with the plants capacity to develop freezing tolerance, overview, the enzyme is under regulation during the diurnal cycle [Triticum aestivum]
Cofactors: induction by abiotic stress [Triticum aestivum]
Activators (+): induction by abiotic stress [Triticum aestivum]
Localisation: chloroplast (the enzyme contains a transit peptide that targets it to the chloroplast) [Triticum aestivum]; plasma membrane (temperature-induced enzyme) [Triticum aestivum]
Source tissue: leaf (green) [Triticum aestivum]
Cloning: DNA and amino acid sequence comparison and analysis, expression analysis, phylogenetic analysis and evolution of lipocalins [Triticum aestivum]
Names used: CHL [Triticum aestivum]; chloroplastic lipocalin [Triticum aestivum]; lipocalin-like protein [Debaryomyces hansenii, Neopyropia yezoensis, Triticum aestivum]; the enzyme belongs to the lipocalin family [Debaryomyces hansenii, Neopyropia yezoensis, Triticum aestivum]; temperature stress-induced lipocalin [Triticum aestivum]; temperature-induced lipocalin [Triticum aestivum]; TIL [Triticum aestivum]; ZEP [Triticum aestivum]

Frey, A.; Boutin, J.P.; Sotta, B.; Mercier, R.; Marion-Poll, A. Regulation of carotenoid and ABA accumulation during the development and germination of Nicotiana plumbaginifolia seeds (2006), Planta, 224, 622-632.
Organisms: Nicotiana plumbaginifolia
Protein: cv. Viviani
Natural substrates and products: antheraxanthin + 2 reduced ferredoxin [iron-sulfur] cluster + 2 H+ + O2 -> violaxanthin + 2 oxidized ferredoxin [iron-sulfur] cluster + H2O; the enzyme catalyses the epoxidation of zeaxanthin to antheraxanthin and violaxanthin, generating the epoxycarotenoid precursor of the abscisic acid biosynthetic pathway, but has no regulating function on abscisic acid synthesis, overview; zeaxanthin + 2 reduced ferredoxin [iron-sulfur] cluster + 2 H+ + O2 -> antheraxanthin + 2 oxidized ferredoxin [iron-sulfur] cluster + H2O
Cofactors: NAD(P)H
Source tissue: seed (maximal accumulation of xanthophylls occurrs at mid-development)
Variants: seed dormancy is impaired in mutants of conversion of zeaxanthin into violaxanthin by zeaxanthin epoxidase, seed dormancy is restored by the introduction of the Arabidopsis thaliana ZEP gene under the control of promoters inducing expression during later stages of seed development compared to wild type Nicotiana plumbaginifolia ZEP, and in dry and imbibed seeds, alterations in the timing and level of ZEP expression do not highly affect the temporal regulation of ABA accumulation in transgenic seeds, despite notable perturbations in xanthophyll accumulation, overview
Names used: ZEP

Kruk, J.; Szymanska, R. Occurrence of neoxanthin and lutein epoxide cycle in parasitic Cuscuta species (2008), Acta Biochim. Pol., 55, 183-190.
Organisms: Cuscuta campestris, Cuscuta epithymum, Cuscuta europaea, Cuscuta gronovii, Cuscuta japonica, Cuscuta lupuliformis, Cuscuta platyloba, Cuscuta reflexa
Natural substrates and products: antheraxanthin + 2 reduced ferredoxin [iron-sulfur] cluster + 2 H+ + O2 -> violaxanthin + 2 oxidized ferredoxin [iron-sulfur] cluster + H2O [Cuscuta reflexa, Cuscuta gronovii, Cuscuta lupuliformis, Cuscuta campestris, Cuscuta epithymum, Cuscuta europaea, Cuscuta japonica, Cuscuta platyloba]; the enzyme is involved in the biosynthesis of the xanthophyll cycle carotenoids violaxanthin, antheraxanthin and zeaxanthin, the ability of higher plants to synthesize lutein epoxide probably does not depend on the substrate specificity of zeaxanthin epoxidase but on the availability of lutein for the enzyme, high extent of violaxanthin and antheraxanthin de-epoxidation under high light in Cuscuta species showing also high levels of lutein epoxide, overview [Cuscuta reflexa, Cuscuta gronovii, Cuscuta lupuliformis, Cuscuta campestris, Cuscuta epithymum, Cuscuta europaea, Cuscuta japonica, Cuscuta platyloba]; zeaxanthin + 2 reduced ferredoxin [iron-sulfur] cluster + 2 H+ + O2 -> antheraxanthin + 2 oxidized ferredoxin [iron-sulfur] cluster + H2O [Cuscuta reflexa, Cuscuta gronovii, Cuscuta lupuliformis, Cuscuta campestris, Cuscuta epithymum, Cuscuta europaea, Cuscuta japonica, Cuscuta platyloba]
Substrates and products: the enzyme also performs epoxidation of lutein [Cuscuta reflexa, Cuscuta gronovii, Cuscuta lupuliformis, Cuscuta campestris, Cuscuta epithymum, Cuscuta europaea, Cuscuta japonica, Cuscuta platyloba]
Cofactors: FAD [Cuscuta reflexa, Cuscuta gronovii, Cuscuta lupuliformis, Cuscuta campestris, Cuscuta epithymum, Cuscuta europaea, Cuscuta japonica, Cuscuta platyloba]; Ferredoxin (required) [Cuscuta reflexa, Cuscuta gronovii, Cuscuta lupuliformis, Cuscuta campestris, Cuscuta epithymum, Cuscuta europaea, Cuscuta japonica, Cuscuta platyloba]; NADPH [Cuscuta reflexa, Cuscuta gronovii, Cuscuta lupuliformis, Cuscuta campestris, Cuscuta epithymum, Cuscuta europaea, Cuscuta japonica, Cuscuta platyloba]
Specific activity: composition of xanthophylls, ratio of chlorophylls and total carotenoids to chlorophylls ratio in dark adapted Cuscuta species, overview [Cuscuta reflexa, Cuscuta gronovii, Cuscuta lupuliformis, Cuscuta campestris, Cuscuta epithymum, Cuscuta europaea, Cuscuta japonica, Cuscuta platyloba]
Source tissue: shoot [Cuscuta reflexa, Cuscuta gronovii, Cuscuta lupuliformis, Cuscuta campestris, Cuscuta epithymum, Cuscuta europaea, Cuscuta japonica, Cuscuta platyloba]

Park, H.Y.; Seok, H.Y.; Park, B.K.; Kim, S.H.; Goh, C.H.; Lee, B.H.; Lee, C.H.; Moon, Y.H. Overexpression of Arabidopsis ZEP enhances tolerance to osmotic stress (2008), Biochem. Biophys. Res. Commun., 375, 80-85.
Organisms: Arabidopsis thaliana
Natural substrates and products: antheraxanthin + 2 reduced ferredoxin [iron-sulfur] cluster + 2 H+ + O2 -> violaxanthin + 2 oxidized ferredoxin [iron-sulfur] cluster + H2O; the enzyme is important in the xanthophyll cycle and in abscisic acid biosynthesis, abscisic acid is a plant hormone and key molecule that regulates plant responses to abiotic stress, such as drought and salinity, and is required for stress tolerance, overexpression of ZEP leads to increased salt and rought tolerance in transgenic plants, overview; zeaxanthin + 2 reduced ferredoxin [iron-sulfur] cluster + 2 H+ + O2 -> antheraxanthin + 2 oxidized ferredoxin [iron-sulfur] cluster + H2O
Cofactors: NADPH
Specific activity: zeaxanthin, antheraxanthin, and violaxanthin contents in wild-type and enzyme-overexpressing mutant plants, overview
Variants: transgenic Arabidopsis thaliana plants overexpressing the AtZEP gene exhibit more vigorous growth under high salt and drought treatments than wild-type plants. In addition to enhanced de novo abscisic acid biosynthesis, they also exhibit much higher expression of the endogenous stress-responsive genes RD29A and Rab18 than wild-type plants under salt stress, and the stomatal aperture of the AtZEP-overexpressing plants is smaller than wild-type plants after exposure to light, overview
Names used: ZEP

Wang, N.; Fang, W.; Han, H.; Sui, N.; Li, B.; Meng, Q.W. Overexpression of zeaxanthin epoxidase gene enhances the sensitivity of tomato PSII photoinhibition to high light and chilling stress (2008), Physiol. Plant., 132, 384-396.
Organisms: Solanum lycopersicum
Protein: ZE (A5JV19) (precurosr; cv. Zhongshu 4)
Natural substrates and products: wild-type enzyme expression is not induced by light and temperature but regulated by the diurnal rhythm, overview
Activators (+): the enzyme expression is induced at he beginning of the light period
Inhibitors (-): chilling stress under low irradiance and high light increase the de-epoxidation of xanthophyll cycle pigments, transgenic enzyme-overexpressing plants show enhanced PSII photoinhibition to high light and chilling stress
Localisation: chloroplast; thylakoid membrane (stromal side of the chloroplast thylakoid membrane)
Source tissue: calyx (constitutive); flower (lower enzyme level, constitutive); fruit (lower enzyme level, constitutive); leaf (constitutive expression, higher in young leaves compared to old ones); root (lower enzyme level, constitutive); stem (constitutive)
Variants: overexpression of the zeaxanthin epoxidase gene enhances the sensitivity of tomato PSII photoinhibition to high light and chilling stress, overview
Subunits: x * 73000, about, sequence calculation
Molecular weight: 73000 Da (x * 73000, about, sequence calculation)
Cloning: gene LeZE, DNA and amino acid sequence determination and analysis, expression analysis, mRNA accumulation of LeZE in the wild-type is not induced by light and temperature but regulated by the diurnal rhythm, expression in transgenic tomato plants via Agrobacterium tumefaciens strain LBA4404 transfection using the 35S-CaMV promoter
Names used: zeaxanthin epoxidase is a member of the lipocalin family, monooxygenases epoxidizing 3-hydroxy beta-ionone ring of xanthophylls in the 5,6 position

Galpaz, N.; Wang, Q.; Menda, N.; Zamir, D.; Hirschberg, J. Abscisic acid deficiency in the tomato mutant high-pigment 3 leading to increased plastid number and higher fruit lycopene content (2008), Plant J., 53, 717-730.
Organisms: Solanum lycopersicum
Protein: ZE (A5JV19) (i.e. Solanum lycopersicum)
Natural substrates and products: antheraxanthin + 2 reduced ferredoxin [iron-sulfur] cluster + 2 H+ + O2 -> violaxanthin + 2 oxidized ferredoxin [iron-sulfur] cluster + H2O; xanthophyll and abscisisc acid biosynthesis pathway, overview; zeaxanthin + 2 reduced ferredoxin [iron-sulfur] cluster + 2 H+ + O2 -> antheraxanthin + 2 oxidized ferredoxin [iron-sulfur] cluster + H2O
Cofactors: NADPH
Localisation: chloroplast
Source tissue: flower; leaf
Variants: isolation and analysis of a naturally occuring tomato zeaxanthin epoxidase mutant, high-pigment 3 or hp3, that accumulates 30% more carotenoids in the mature fruit than the wild-type, and higher concentrations of carotenoids and chlorophyll in leaves and the pericarp of green fruit, leaves of the mutant lack violaxanthin and neoxanthin, and flowers contain only minute quantities of these xanthophylls, the abscisic acid content is reduced by 75%, which leads to enlargement of the plastid compartment size, probably by increasing plastid division, thus enabling greater biosynthesis and a higher storage capacity of the pigments, phenotype, overview

Toh, S.; Imamura, A.; Watanabe, A.; Nakabayashi, K.; Okamoto, M.; Jikumaru, Y.; Hanada, A.; Aso, Y.; Ishiyama, K.; Tamura, N.; Iuchi, S.; Kobayashi, M.; Yamaguchi, S.; Kamiya, Y.; Nambara, E.; Kawakami, N. High temperature-induced abscisic acid biosynthesis and its role in the inhibition of gibberellin action in Arabidopsis seeds (2008), Plant Physiol., 146, 1368-1385.
Organisms: Arabidopsis thaliana
Protein: cv. Col-0, gene ABA1/ZEP
Natural substrates and products: antheraxanthin + 2 reduced ferredoxin [iron-sulfur] cluster + 2 H+ + O2 -> violaxanthin + 2 oxidized ferredoxin [iron-sulfur] cluster + H2O; up-regulation of the zeaxanthin epoxidase gene ABA1/ZEP and three 9-cis-epoxycarotenoid dioxygenase genes, NCED2, NCED5, and NCED9 is responsible for suppression of seed germination at supraoptimal high temperature, thermoinhibitIon, during summer to establish vegetative and reproductive growth in appropriate seasons of Arabidopsis thaliana, abscisic acid and gibberellins play a role in the regulation of germination, overview; zeaxanthin + 2 reduced ferredoxin [iron-sulfur] cluster + 2 H+ + O2 -> antheraxanthin + 2 oxidized ferredoxin [iron-sulfur] cluster + H2O
Cofactors: NADPH
Activators (+): up-regulation of the zeaxanthin epoxidase gene ABA1/ZEP at higher temperatures leads to increased abscisic acid production, overview
Source tissue: seed
Cloning: gene ABA1/ZEP, expression analysis

Clotault, J.; Peltier, D.; Berruyer, R.; Thomas, M.; Briard, M.; Geoffriau, E. Expression of carotenoid biosynthesis genes during carrot root development (2008), J. Exp. Bot., 59, 3563-3573.
Organisms: Daucus carota
Protein: Q2VEX1 (cultivars with different root colour: Blanche demi-longue des Vosges (white), Yellowstone (yellow), Bolero (orange), and Nutrired (red))
Substrates and products: antheraxanthin + 2 reduced ferredoxin [iron-sulfur] cluster + 2 H+ + O2 => violaxanthin + 2 oxidized ferredoxin [iron-sulfur] cluster + H2O; zeaxanthin + 2 reduced ferredoxin [iron-sulfur] cluster + 2 H+ + O2 => antheraxanthin + 2 oxidized ferredoxin [iron-sulfur] cluster + H2O
Expression: transcript levels are high after 4 weeks after sowing, decrease markedly in 5th week and increase to highest level up to the 14th week after sowing
Source tissue: root
Names used: zeaxanthin epoxidase; ZEP

Nowicka, B.; Strzalka, W.; Strzalka, K. New transgenic line of Arabidopsis thaliana with partly disabled zeaxanthin epoxidase activity displays changed carotenoid composition, xanthophyll cycle activity and non-photochemical quenching kinetics (2009), J. Plant Physiol., 166, 1045-1056.
Organisms: Arabidopsis thaliana
Protein: wild type, npq2 mutant (CS3772, aba 1-6) and the transgenic MaZEP7 line
Substrates and products: antheraxanthin + 2 reduced ferredoxin [iron-sulfur] cluster + 2 H+ + O2 => violaxanthin + 2 oxidized ferredoxin [iron-sulfur] cluster + H2O; zeaxanthin + 2 reduced ferredoxin [iron-sulfur] cluster + 2 H+ + O2 => antheraxanthin + 2 oxidized ferredoxin [iron-sulfur] cluster + H2O
Function: physiological function (part of the xanthophyll biosynthetic pathway and the xanthophyll cycle)
Variants: npq2 mutants (CS3772, aba 1-6) can be ordered from TAIR (The Arabidopsis Information Resource), the transgenic MaZEP7 line is created and used
Names used: zeaxanthin epoxidase